Glycerol degradation via glycerol kinase pathway in Enterococcus casseliflavus (Enterococcus flavescens)

Class: Polyol metabolism

Sub-pathway: sn-glycerol 3-phosphate from glycerol
Step 1 of 1: Glycerol kinase, gene glpK, UniProt O34153, EC 2.7.1.30
  glycerol + ATP = sn-glycerol 3-phosphate + ADP + H(+) [RHEA:21644]
  Regulation: Activated by phosphorylation and inhibited by fructose 1,6-bisphosphate (FBP).
  Evidence for the pathway: by sequence model
